ZSWIM2 (zinc finger, SWIM-type containing 2)
Signalling relations curated in SPIKE. Organism: Homo sapiens.

- Interacts with: MAGEA11 (IP) [PMID 16189514]